LGALS9: innate immunity interactions
Curated in InnateDB. Organism: Homo sapiens.

- A2M interacts with LGALS9 (physical association). pull down, serum, PMID 18263896
- APOB interacts with LGALS9 (physical association). pull down, serum, PMID 18263896
- ITGAL interacts with LGALS9 (physical association). pull down, T cell, T-lymphocyte cell line, PMID 18024965
- LGALS3 interacts with LGALS9 (physical association). surface plasmon resonance, PMID 17223646
- LGALS9 interacts with APOE (physical association). pull down, serum, PMID 18263896
- LGALS9 interacts with CD44 (physical association). coimmunoprecipitation, osteoblast, femur, PMID 20206131
- LGALS9 interacts with FN1 (physical association). pull down, serum, PMID 18263896
- LGALS9 interacts with HAVCR2 (physical association). coimmunoprecipitation, macrophage, T-lymphoma cell line, PMID 23967307
- LGALS9 interacts with ITGA4 (physical association). pull down, T cell, T-lymphocyte cell line, PMID 18024965
- LGALS9 interacts with ITGA5 (physical association). pull down, T cell, T-lymphocyte cell line, PMID 18024965
- LGALS9 interacts with ITGB1 (physical association). pull down, T cell, T-lymphocyte cell line, PMID 18024965
- LGALS9 interacts with ITIH4 (physical association). pull down, serum, PMID 18263896
- LGALS9 interacts with LGALS8 (physical association). surface plasmon resonance, PMID 17223646
- LGALS9 interacts with SERPING1 (physical association). pull down, serum, PMID 18263896
- LGALS9 physically associates with LGALS9 (physical association). surface plasmon resonance, PMID 17223646